# The Archaeosortase/Exosortase/Rhomosortase (Sortase) Family (TC 9.B.297)

Transporter Classification Database family. Class 9: Incompletely Characterized Transport Systems; subclass 9.B: Putative transport proteins.

The Archaeosortase/Exosortase/Rhomosortase/Cyanosortase (Sortase) Family

Integral membrane archaeosortases recognize and remove carboxyl-terminal protein targetting signals about 25 amino acids long from secreted proteins (Haft et al. 2012). A genome that encodes one archaeosortase may encode over fifty target proteins. The best characterized archaeosortase target is the Halofax volcanii S-layer glycoprotein, an extensively modified protein with O- and N-linked glycosylations as well as a large prenyl-derived lipid modifications toward the C-terminus (Abdul Halim et al. 2013). Knockout of the archaeosortase A (artA) gene, or permutation of the motif Pro-Gly-Phe (PGF) to Pro-Phe-Gly in the S-layer glycoprotein, blocks attachment of the lipid moiety as well as blocking removal of the PGF-CTERM protein-sorting domain (Abdul Halim et al. 2015). Thus archaeosortase appears to be a transpeptidase like sortase, rather than a simple protease.

Archaeosortases are related to exosortases, their uncharacterized counterparts in Gram-negative bacteria. The names of both families of proteins reflect roles analogous to sortases in Gram-positive bacteria, with which they lack significant sequence similarity. The sequences of archaeosortases and exosortases consists mostly of hydrophobic transmembrane helices, which sortases lack (Abdul Halim et al. 2018). Archaeosortases fall into a number of distinct subtypes, each responsible for recognizing sorting signals with a different signature motif. Archaeosortase A (ArtA) recognizes the PGF-CTERM signal, ArtB recognizes VPXXXP-CTERM, ArtC recognizes PEF-CTERM, and so on; one archaeal genome may encode two different archaeosortase systems (Giménez et al. 2015).

In silico discovery of the myxosortases that process MYXO-CTERM and three novel prokaryotic C-terminal protein-sorting signals that share invariant Cys residues has been described (Haft 2024). The LPXTG protein-sorting signal, found in surface proteins of various Gram-positive pathogens, was the founding member of a growing panel of prokaryotic small C-terminal sorting domains. Sortase A cleaves LPXTG, exosortases (XrtA and XrtB) cleave the PEP-CTERM sorting signal, archaeosortase A cleaves PGF-CTERM, and rhombosortase cleaves GlyGly-CTERM domains. Four sorting signal domains without previously known processing proteases are the MYXO-CTERM, JDVT-CTERM, Synerg-CTERM, and CGP-CTERM domains. These exhibit the standard tripartite architecture of a short signature motif, a hydrophobic transmembrane segment, and an Arg-rich cluster. Each has an invariant cysteine in its signature motif. Computational evidence strongly suggests that each of these four Cys-containing sorting signals is processed, at least in part, by a cognate family of glutamic-type intramembrane endopeptidases related to the eukaryotic type II CAAX-processing protease Rce1. For the MYXO-CTERM sorting signals of different lineages, their sorting enzymes, called myxosortases, include MrtX (MXAN_2755 in Myxococcus xanthus), MrtC, and MrtP, all with radically different N-terminal domains but with a conserved core. Related predicted sorting enzymes were also identified for JDVT-CTERM (MrtJ), Synerg-CTERM (MrtS), and CGP-CTERM (MrtA). This work establishes a major new family of protein-sorting housekeeping endopeptidases contributing to the surface attachment of proteins in prokaryotes. Homologs of the eukaryotic type II CAAX-box protease Rce1, a membrane-embedded endopeptidase found in yeast and human ER and involved in sorting proteins to their proper cellular locations, are abundant in prokaryotes. The bioinformatics paper by Haft 2024 identified several subgroups of the family as cognate endopeptidases for four protein-sorting signals processed by a previously unknown machinery. Sorting signals with newly identified processing enzymes include three novel ones, but also MYXO-CTERM, which had been the focus of previous experimental work in the model fruiting and gliding bacterium Myxococcus xanthus. These findings will substantially improve our understanding of Cys-containing C-terminal protein-sorting signals and of protein trafficking generally in bacteria and archaea. Some of these sortases are listed under TC subfamily 9.B.2.14 because they are more similar in sequence to members of 9.B.2.1 than to members of family 9.B.297.